MNXR183946: reaction in the MetaNetX namespace

Reaction: phylloquinone + H2O = menadione + phytol
Mass and charge balanced.
EC numbers: 3.7.1

The same reaction in each source database:
- MetaCyc RXN-19670: phylloquinone + H2O => menadione + phytol
- ModelSEED rxn41265: H2O + Vitamin K1 = Phytol + Menadione
